Pathway: L-tryptophan biosynthesis
Organism: Corynebacterium diphtheriae (strain ATCC 700971 / NCTC 13129 / Biotype gravis)

Class: Amino-acid biosynthesis

Sub-pathway: L-tryptophan from chorismate
Step 2 of 5: Anthranilate phosphoribosyltransferase, gene trpD (DIP2354), UniProt Q6NEC1, EC 2.4.2.18
  N-(5-phospho-beta-D-ribosyl)anthranilate + diphosphate = 5-phospho-alpha-D-ribose 1-diphosphate + anthranilate [RHEA:11768]
  Cofactors: Mg(2+)
  Function: Catalyzes the transfer of the phosphoribosyl group of 5-phosphorylribose-1-pyrophosphate (PRPP) to anthranilate to yield N-(5'-phosphoribosyl)-anthranilate (PRA).
  Evidence for the pathway: by sequence model
Step 5 of 5: Tryptophan synthase alpha chain, gene trpA (DIP2361), UniProt Q6NEB5, EC 4.2.1.20
  (1S,2R)-1-C-(indol-3-yl)glycerol 3-phosphate + L-serine = D-glyceraldehyde 3-phosphate + L-tryptophan + H2O [RHEA:10532]
  Function: The alpha subunit is responsible for the aldol cleavage of indoleglycerol phosphate to indole and glyceraldehyde 3-phosphate.
  Evidence for the pathway: by sequence model
